Relations of Homo sapiens SUPT6H in Comparative Toxicogenomics Database, through Pathway Commons

SUPT6H is affected by Arsenic [PMID 25304211]; FR900359 [PMID 37730182]; N(alpha)-methyl-L-tryptophan [PMID 31054353]; Resveratrol [PMID 23557933]; acrylamide [PMID 32763439]; aristolochic acid A [PMID 33212167]; benzo[a]pyrene [PMID 27901495]; bisphenol A [PMID 25181051, 29275510, 30816183, 32528016]; caffeine [PMID 35688186]; cobalt dichloride [PMID 19320972, 19376846]; coumarin [PMID 35688186]; dicrotophos [PMID 28302478]; ivermectin [PMID 32959892]; methyl methanesulfonate [PMID 23649840, 26011545]; ribonucleotide; sunitinib [PMID 31533062]; theophylline [PMID 16083514].